MNXR95436: 4-aminobenzoate synthase

Reaction: 4-amino-4-deoxychorismate = H(+) + pyruvate + 4-aminobenzoate
Mass and charge balanced.
Compounds:
- 4-amino-4-deoxychorismate (MNXM1458; chebi:58406), C10H10NO5, charge -1, SMILES C=C(O[C@@H]1C=C(C(=O)[O-])C=C[C@H]1[NH3+])C(=O)[O-]
- H(+) (MNXM1; mnx:PROTON), H, charge 1, SMILES [H+]
- pyruvate (MNXM23; chebi:15361), C3H3O3, charge -1, SMILES CC(=O)C(=O)[O-]
- 4-aminobenzoate (MNXM421; chebi:17836), C7H6NO2, charge -1, SMILES NC1=CC=C(C(=O)[O-])C=C1
EC numbers: 4.1.3.38 (aminodeoxychorismate lyase)

The same reaction in each source database:
- BiGG ADCL (4-aminobenzoate synthase): 4-Aminobenzoate + H+ + Pyruvate = 4-amino-4-deoxychorismate
- KEGG R05553 (4-amino-4-deoxychorismate pyruvate-lyase): 4-Amino-4-deoxychorismate <=> 4-Aminobenzoate + Pyruvate
- MetaCyc ADCLY-RXN: 4-amino-4-deoxychorismate => H+ + 4-aminobenzoate + pyruvate
- Rhea 16201: 4-amino-4-deoxychorismate = 4-aminobenzoate + pyruvate + H(+)
- ModelSEED rxn03841 (4-amino-4-deoxychorismate pyruvate-lyase; 4-amino-4-deoxychorismate lyase; 4-amino-4-deoxychorismate pyruvate-lyase (4-aminobenzoate-forming); 4-aminobenzoate synthase; 4-aminobenzoatesynthase; R05553; aminodeoxychorismate lyase; enzyme X): ADC = Pyruvate + H+ + ABEE
- ModelSEED rxn19071 (aminodeoxychorismate lyase; 4-amino-4-deoxychorismate lyase; 4-amino-4-deoxychorismate pyruvate-lyase; 4-amino-4-deoxychorismate pyruvate-lyase (4-aminobenzoate-forming); 4-aminobenzoate synthase; 4-aminobenzoatesynthase; ADCLY-RXN.d; enzyme X): ADC = Pyruvate + H+ + ABEE
- VMH ADCL: 4-amino-4-deoxychorismate => h + Pyruvate + 4-Aminobenzoate
